# Methionine biosynthesis

Organism: Bacteria and Archaea
Source: COG database 2024

Orthologous groups:
- MetK: S-adenosylmethionine synthetase (COG0192; category coenzyme transport and metabolism; PDB 1FUG)
- ThrA: Homoserine dehydrogenase (COG0460; category amino acid transport and metabolism; PMID 29124164; PDB 5AVO)
- MetE: Methionine synthase II (cobalamin-independent) (COG0620; category amino acid transport and metabolism; PDB 1T7L)
- MetC: Cystathionine beta-lyase/cystathionine gamma-synthase (COG0626; category amino acid transport and metabolism; PDB 1CL1)
- MetH1: Methionine synthase I (cobalamin-dependent), methyltransferase domain (COG0646; category amino acid transport and metabolism; PDB 1LT7)
- MetH2: Methionine synthase I, cobalamin-binding domain (COG1410; category amino acid transport and metabolism; PDB 4DJD)
- MetK2: Archaeal S-adenosylmethionine synthetase (COG1812; category coenzyme transport and metabolism; PDB 4HPV)
- MetA: Homoserine O-succinyltransferase (COG1897; category amino acid transport and metabolism; PDB 2GHR)
- MET2: Homoserine O-acetyltransferase (COG2021; category amino acid transport and metabolism; PDB 2VAT)
- MET17: O-acetylhomoserine/O-acetylserine sulfhydrylase, pyridoxal phosphate-dependent (COG2873; category amino acid transport and metabolism; PDB 2CTZ)
